sophoraflavanone-B,[reduced NADPH---hemoprotein reductase]:oxygen oxidoreductase (2'-hydroxylating)
KEGG reaction R08922

[Equation]
Sophoraflavanone B + [Reduced NADPH---hemoprotein reductase] + Oxygen <=> Leachianone G + [Oxidized NADPH---hemoprotein reductase] + H2O

[Compounds]
  H2O (C00001, H2O)
  Oxygen (C00007, O2)
  [Reduced NADPH---hemoprotein reductase] (C03024)
  [Oxidized NADPH---hemoprotein reductase] (C03161)
  Sophoraflavanone B (C18023, C20H20O5)
  Leachianone G (C18024, C20H20O6)

[Substrate-product pairs]
  Sophoraflavanone B / Leachianone G (RC00046)

[Enzymes]
  8-dimethylallylnaringenin 2'-hydroxylase (EC 1.14.14.142)
  Transferred to 1.14.14.142 (EC 1.14.13.103)

[Cross-references]
  RHEA: 11735
